Category: Nuclear hormone receptor
Organism: Homo sapiens
Source: SignaLink pathway

Members (61):
- ADAM17, AR, CISH, ESR1, ESR2, ESRRA, ESRRB, ESRRG, GH1, GHR, HNF4A, IRS1, IRS2, MAPK1, MAPK3, NR0B1, NR0B2, NR1D1, NR1H2, NR1H3, NR1H4, NR1I2, NR1I3, NR2C1, NR2C2, NR2E3, NR2F1, NR2F2, NR2F6, NR3C1, NR3C2, NR4A1, NR4A2, NR4A3, NR5A1, NR5A2, ONECUT1, PGR, PPARA, PPARD, PPARG, PRL, PRLR, PROX1, PTPN1, RARA, RARB, RARG, RXRA, RXRB
- RXRG, SMAD3, SOCS2, STAT1, STAT3, STAT5A, STAT5B, THRA, THRB, USP7, VDR